MIR4289 (Homo sapiens): relations recorded in Comparative Toxicogenomics Database

MIR4289 is affected by chromium(6+) [PMID 35101437]; decabromodiphenyl ether [PMID 34166751]; paraquat [PMID 25314302, 28619522].